MNXR186501: reaction in the MetaNetX namespace

Reaction: Echinocidin B = Delta(6)-protoilludene
Not balanced or not checked.

The same reaction in each source database:
- MetaCyc RXN-18830: Delta2,4-protoilludene => 1,4,5-trihydroxy-Delta2,3-protoilludene
- ModelSEED rxn45785: Delta6-Protoilludene = 1,4,5-trihydroxy-delta2,3-protoilludene
